Ctbp1 (MGI:MGI:1201685)
GO-CAM causal activity model. Organism: Mus musculus.

Annotated activities:
- Ctbp1 has chromatin binding; input Ccne1 [direct assay: PMID 17392792]
- Ctbp1 acts causally upstream of or within negative regulation of transcription by RNA polymerase II (input Gh) [mutant phenotype: PMID 17392792]
- Ctbp1 has protein binding; input Kdm1a [physical interaction: PMID 17392792]
- Ctbp1 has protein binding; input Hdac9 [physical interaction: PMID 11390982]